Organism: Thermotoga sp. (strain RQ2)

Sub-pathway: acetyl-CoA from acetate
Step 1 of 2: Acetate kinase, gene ackA (TRQ2_0674), UniProt B1L9M9, EC 2.7.2.1
  acetate + ATP = acetyl phosphate + ADP [RHEA:11352]
  Cofactors: Mg(2+), Mn(2+)
  Location: Cytoplasm
  Evidence for the pathway: by sequence model

Pathway: acetyl-CoA biosynthesis (metabolic intermediate biosynthesis) in Thermotoga sp. (strain RQ2).
